RHEA:44464: a 1-acyl-sn-glycerol + a 1,2-diacyl-sn-glycero-3-phosphocholine = a monoacyl-sn-glycero-3-phosphocholine + a 1,3-diacyl-sn-glycerol

Left side:
- a 1-acyl-sn-glycerol [1-acyl-sn-glycerol]: CHEBI:64683; formula C4H7O4R, charge 0; SMILES *C(=O)OC[C@@H](O)CO
- a 1,2-diacyl-sn-glycero-3-phosphocholine [1,2-diacyl-sn-glycero-3-phosphocholine]: CHEBI:57643; formula C10H18NO8PR2, charge 0; SMILES [1*]C(=O)OC[C@H](COP(=O)([O-])OCC[N+](C)(C)C)OC([2*])=O
Right side:
- a monoacyl-sn-glycero-3-phosphocholine [acyl-sn-glycero-3-phosphocholine]: CHEBI:84465; formula C9H19NO7PR, charge 0; SMILES *OC[C@H](COP(=O)([O-])OCC[N+](C)(C)C)O*
- a 1,3-diacyl-sn-glycerol [1,3-diacyl-sn-glycerol]: CHEBI:77272; formula C5H6O5R2, charge 0; SMILES [1*]C(=O)OC[C@@H](O)COC([2*])=O
Reaction SMILES (left to right): *C(=O)OC[C@@H](O)CO.[1*]C(=O)OC[C@]([H])(COP(=O)([O-])OCC[N+](C)(C)C)OC([2*])=O>>*OC[C@H](COP(=O)([O-])OCC[N+](C)(C)C)O*.[1*]C(=O)OC[C@@H](O)COC([2*])=O
Status: approved, chemically balanced.
General form of 3 reaction(s):
- 1-hexadecanoyl-sn-glycerol + 1,2-di-(9Z-octadecenoyl)-sn-glycero-3-phosphocholine = 1-hexadecanoyl-3-(9Z)-octadecenoyl-sn-glycerol + (9Z-octadecenoyl)-sn-glycero-3-phosphocholine (RHEA:38727)
- a 1-acyl-sn-glycerol + a 1,2-diacyl-sn-glycero-3-phosphocholine = a 1,3-diacyl-sn-glycerol + a 1-acyl-sn-glycero-3-phosphocholine (RHEA:39863)
- a 1-acyl-sn-glycerol + a 1,2-diacyl-sn-glycero-3-phosphocholine = a 1,3-diacyl-sn-glycerol + a 2-acyl-sn-glycero-3-phosphocholine (RHEA:78031)

Literature: PMID:17626977
